The TRP-PK1 Channel, derived from the 4th TMS of TRPV4 (TRP-PK1) Family (TC 1.D.122)
============================================================

Transporter Classification Database family. Class 1: Channels/Pores; subclass 1.D: Non-Ribosomally Synthesized Channels.

The TRP-PK1 Channel, derived from the 4th TMS of TRPV4 (TRP-PK1) Family A synthetic peptide, the sequence of which was derived from the fourth TMS of TRPV4 (TC# 1.A.4.2.5), was found to be capable of self-assembling into potassium (K+)-like ion channels and was designated TRP-PK1 (Yu et al. 2014). It formed channels in the membranes of liposomes and live cells. TRP-PK1 effectively mediates K+ flow across membranes to regulate the membrane potential. It is also able to relax agonist-induced vessel contraction and regulate the resting blood pressure by hyperpolarizing the vascular smooth muscle cell membrane potential. TRP-PK1 is a lead compound for mimicking K+ channels and treating hypertension, heart rate disorder and other K+ channel dysfunction-induced diseases.